Reaction catalysed:
- (2E,6E,10E)-geranylgeranyl diphosphate = tsukubadiene + diphosphate
Rhea reactions: (2E,6E,10E)-geranylgeranyl diphosphate = tsukubadiene + diphosphate (RHEA:53624)
Cofactors recorded on its proteins: Mg(2+) (1)

Swiss-Prot proteins (1 in 1 organisms):
- Streptomyces tsukubensis (strain DSM 42081 / NBRC 108919 / NRRL 18488 / 9993): STSU_20912 (I2N045)

This is EC 4.2.3.159, tsukubadiene synthase.
Class: Lyases (EC 4.-.-.-) > Carbon-oxygen lyases (EC 4.2.-.-) > Acting on phosphates (EC 4.2.3.-)
Comments:
- The synthesis of the diterpene tsukubadiene has been shown to occur in the Actinobacterium Streptomyces tsukubaensis.
